trim8b (ZFIN:ZDB-GENE-030131-4325)
GO-CAM causal activity model. Organism: Danio rerio.

Other statements:
- trim8b (located in nucleus) [direct assay: PMID 23118857]